EC 4.2.1.10: 3-dehydroquinate dehydratase (BRENDA) (part 6 of 7)
Reaction: 3-dehydroquinate = 3-dehydroshikimate + H2O

Molecular weight:
- 10000 Da (10 * 10000, SDS-PAGE); Amycolatopsis methanolica [Euverink 1992]
- 10000 Da (x * 10000, SDS-PAGE); Neurospora crassa [Hautala 1975]
- 135000 Da (gel filtration); Amycolatopsis methanolica [Euverink 1992]
- 16000 Da (12 * 16000, SDS-PAGE); Streptomyces coelicolor [White 1990]
- 16000 Da (pDQD, determined by SDS-PAGE, suggesting a multisubunit structure composed of 12 subunits); Gluconobacter oxydans [Adachi 2008]
- 16270 Da (putative deduced molecular weight); Gluconobacter oxydans [Adachi 2008]
- 16505 Da (12 * 16505); Aspergillus nidulans [Kleanthous 1992]
- 16505 Da (x * 16505, calculation from nucleotide sequence); Aspergillus nidulans [da Silva 1986]
- 167000 Da (sucrose density gradient centrifugation); Neurospora crassa [Jacobson 1972]
- 18200 Da (x * 18200, calculation from nucleotide sequence); Neurospora crassa [Hawkins 1982]
- 18483 Da (12 * 18483, calculation from nucleotide sequence); Helicobacter pylori [Bottomley 1996]
- 185000-232000 Da (light scattering method); Neurospora crassa [Hautala 1975]
- 189000 Da (sDQD, determined by gel filtration); Gluconobacter oxydans [Adachi 2008]
- 190000-200000 Da (determination of sedimentation velocity and equilibrium sedimentation); Aspergillus nidulans [Kleanthous 1992]
- 191000 Da (pDQD, determined by gel filtration); Gluconobacter oxydans [Adachi 2008]
- 20000 Da (x * 20000, SDS-PAGE); Gluconobacter oxydans [Nishikura-Imamura 2014]
- 209000 Da (gel filtration); Streptomyces coelicolor [White 1990]
- 22200 Da (determined by mass spectrometry); Archaeoglobus fulgidus [Smith 2008]
- 230000 Da (gel filtration); Helicobacter pylori [Bottomley 1996]
- 27000 Da (2 * 27000, SDS-PAGE); Aquifex aeolicus [Devi 2013]
- 27466 Da (2 * 27466); Escherichia coli [Kleanthous 1992]
- 27700 Da (2 * 27700); Salmonella enterica subsp. enterica serovar Typhi [Moore 1993]
- 29000 Da (2 * 29000, SDS-PAGE); Escherichia coli [Chaudhuri 1986, Chaudhuri 1987]
- 44000-53000 Da (sedimentation velocity determination and equilibrium sedimentation); Escherichia coli [Kleanthous 1992]
- 47000 Da (sDQD, determined by SDS-PAGE, suggesting a multisubunit structure composed of eight subunits); Gluconobacter oxydans [Adachi 2008]
- 47270 Da (putative deduced molecular weight); Gluconobacter oxydans [Adachi 2008]
- 49500 Da (bifunctional enzyme with activities of ec 1.1.1.25 and ec 4.2.1.10, sucrose density gradient centrifugation); Physcomitrium patens [Polley 1978]
- 52000 Da (determined by size-exclusion chromatography); Archaeoglobus fulgidus [Smith 2008]
- 58000 Da (gel filtration); Escherichia coli [Chaudhuri 1986]
- 61500 Da (gel filtration); Salmonella enterica subsp. enterica serovar Typhi [Moore 1993]

pH optimum:
- 7; Mycobacterium tuberculosis [Coderch 2014]
- 7 (assay at); Mycobacterium tuberculosis [Dias 2011]
- 7 (enzymatic assay); Helicobacter pylori [Liu 2008]
- 7.2 (activity assay); Helicobacter pylori [Sanchez-Sixto 2008]
- 7.5; Salmonella enterica [Light 2013]
- 7.5 (assay at); Mycobacterium tuberculosis, Streptomyces coelicolor, Helicobacter pylori, Clostridioides difficile, Salmonella enterica [Tran 2011, Paz 2011, Light 2011b, Tran 2010]
- 7.5-8 (activity assay); Gluconobacter oxydans [Adachi 2008]
- 8; Escherichia coli, Streptomyces coelicolor [Mitsuhashi 1954, White 1990]
- 8.3 (assay at); Salmonella enterica [Light 2011a]
- 9; Amycolatopsis methanolica [Euverink 1992]
- 9 (assay at); Nicotiana tabacum [Ding 2007]

pH range:
- 6.5-9 (pH 6.5: about 65% of maximal activity, pH 9.0: about 95% of maximal activity); Escherichia coli [Mitsuhashi 1954]

Temperature optimum:
- 22 °C (assay at room temperature); Nicotiana tabacum [Ding 2007]
- 25 °C (activity assay); Gluconobacter oxydans, Helicobacter pylori [Adachi 2008, Sanchez-Sixto 2008]
- 25 °C (assay at); Mycobacterium tuberculosis, Streptomyces coelicolor, Helicobacter pylori [Dias 2011, Tran 2011, Paz 2011, Tran 2010]
- 30-45 °C; Nicotiana tabacum [Ding 2007]
- 37 °C (assay at); Clostridioides difficile, Salmonella enterica [Light 2011b]
- 37 °C (enzymatic assay); Helicobacter pylori [Liu 2008]
- 76 °C; Amycolatopsis methanolica [Euverink 1992]

pI:
- 5 (calculated pI-value); Archaeoglobus fulgidus [Smith 2008]

pH stability:
- 3 (reversible dissociation into inactive subunits); Neurospora crassa [Hautala 1975]

Thermal stability:
- extremly resistant to thermal denaturation; Neurospora crassa [Hautala 1975]
- 57 °C (Tm: 57°C, irreversible thermal denaturation); Escherichia coli [Kleanthous 1992]
- 70 °C (10 min, not stable); Escherichia coli [Kleanthous 1992]
- 70 °C (10 min, stable); Aspergillus nidulans [Kleanthous 1992]
- 82 °C (irreversible thermal denaturation involves at least three transitions. The first is a broad shoulder at approximately 82°C, the second is a shoarp doublet at 86°C and the final transition occurs at 95°C); Aspergillus nidulans [Kleanthous 1992]

Stability:
- extremly resistant to denaturation by urea and guanidine hydrochloride at 25°C; Neurospora crassa [Hautala 1975]
- guanidine hydrochloride, the type II enzyme from Aspergillus nidulans unfolds at concentrations of denaturant 4fold greater than type I enzyme from E. coli and through a series of discrete transitions, while the type I enzyme from E. coli unfolds in a single transition; Escherichia coli, Aspergillus nidulans [Kleanthous 1992]
- irreversible inactivation by SDS and guanidine hydrochloride at 55°C; Neurospora crassa [Hautala 1975]

Storage:
- -15°C, stable for 6 months; Escherichia coli [Mitsuhashi 1954]
- -20°C, 50 mM Tris-HCl buffer, pH 7.5, 0.4 mM dithiothreitol, 50 mM KCl, 50% v/v glycerol, 1 mM benzamidine, at a protein concentration of 2 mg/ml, stable for 1-2 months; Escherichia coli [Chaudhuri 1987]
- stable; Streptomyces coelicolor [White 1990]

Crystal structure:
- 3 different crystal forms; Salmonella enterica subsp. enterica serovar Typhi [Lee 2002]
- crystal structure in complex with (2R)-2-methyl-3-dehydroquinic acid, a substrate analogue, at 1.5 A. Residues Gln236, Pro234 and Ala233 are located in the flexible substrate-covering loop. Gln236 is responsible for the folding of this loop and for the dramatic reduction of its flexibility, which triggers active site closure. Glu46 is important in bringing the substrate close to the lysine/histidine catalytic pocket to initiate catalysis; Mycobacterium tuberculosis, Salmonella enterica subsp. enterica serovar Typhi [Maneiro 2014]
- crystals obtained in space and on earth using the counter-diffusion technique; Actinobacillus pleuropneumoniae [Maes 2004]
- DHQ2 in complex with (2R)-2-p-methoxybenzyl-3-dehydroquinic acid, sitting drop vapour diffusion method, 20 mg/ml protein in 50 mM Tris-HCl, pH 7.5, 1 mM 2-mercaptoethanol, 1 mM EDTA, and 200 mM NaCl, with addition of (2R)-2-p-methoxybenzyl-3-dehydroquinic acid at 0.25 M in methanol and added at a ratio of 1:20 v/v, mixing of 0.002 ml protein solution with 0.002 ml reservoir solution containing 31% w/v PEG 4000 and 0.1 M sodium citrate, pH 5.0, and equilibation against 0.15 ml reservoir solution, room temperature, X-ray diffraction structure determination and analysis at 2.4-2.5 A resolution, modelling; Helicobacter pylori [Peon 2010]
- DHQ2 in complex with (2R)-2-p-methoxybenzyl-3-dehydroquinic acid, sitting drop vapour diffusion method, 20 mg/ml protein in 50 mM Tris-HCl, pH 7.5, 1 mM 2-mercaptoethanol, 1 mM EDTA, and 200 mM NaCl, with addition of (2R)-2-p-methoxybenzyl-3-dehydroquinic acid at 0.25 M in methanol and added at a ratio of 1:20 v/v, mixing of 0.002 ml protein solution with 0.002 ml reservoir solution containing 32% v/v 2-methyl-2,4-pentanediol, 0.3 M ammonium sulfate and 0.1 M HEPES, pH 7.5, and equilibation against 0.15 ml reservoir solution, room temperature, X-ray diffraction structure determination and analysis at 2.4-2.5 A resolution, modelling; Mycobacterium tuberculosis [Peon 2010]
- DHQ2 in complex with inhibitors (4R,6R,7S)-4,6,7-trihydroxy-2-[(1Z)-prop-1-en-1-yl]-4,5,6,7-tetrahydro-1-benzothiophene-4-carboxylic acid and (4R,6R,7S)-2-(1-cyclopropylethyl)-4,6,7-trihydroxy-4,5,6,7-tetrahydro-1-benzothiophene-4-carboxylic acid, X-ray diffraction structure determination and analysis at 1.95 and 1.85 A resolution, respectively; Helicobacter pylori [Paz 2011]
- DHQase-AH9095 complex; Helicobacter pylori [Stewart 2008]
- enzyme in complex with product 3-dehydroshikimate, X-ray diffraction structure determination and analysis; Mycobacterium tuberculosis [Dias 2011]
- hanging drop vapor diffusion method; Helicobacter pylori, Mycobacterium tuberculosis [Kwak 2001, Evans 2002]
- in complex with inhibitor (3S,5R,7R,8S)-5,7,8-trihydroxy-1-oxaspiro[2.5]octane-5-carboxylic acid, to 1.4 A resolution. The ligand is covalently attached to the essential Lys170 residue by formation of a stable Schiff base; Salmonella enterica subsp. enterica serovar Typhi [Tizon 2015]
- in complex with inhibitors 5-[(3-nitrobenzyl)amino]benzene-1,3-dicarboxylic acid and 3,4-dihydroxy-5-((3-nitrobenzyl)oxy)benzoic acid; Mycobacterium tuberculosis [Howard 2015]
- in complex with inhibitors, using 32% (v/v) 2-methyl-2,4-pentanediol, 0.3 M ammonium sulfate and 0.1 M 4-(2-hydroxyethyl)piperazine-1-ethanesulfonic acid sodium salt, pH 7.5; Mycobacterium tuberculosis [Blanco 2014]
- in complex with quinate and shikimate, sitting drop vapor diffusion method, using 0.01 M nickel chloride, 0.1 M Tris (pH 8.5), and 20% poly(ethylene glycol) monomethyl ether 2000; Salmonella enterica [Light 2014]
- large DHQaseCA1 inhibitor complex; Streptomyces coelicolor [Stewart 2008]
- molecular dynamics simulations and comparison of DHQ2 enzymes from Mycobacterium tuberculosis and Helicobacter pylori. The rate-determining step involves the formation of an enolate intermediate. The enolate and transition state of the key step is more efficiently stabilized in Mycobacterium tuberculosis DHQ2, mainly by the essential residues Tyr24 and Arg19. A water molecule, which is absent in Mycobacterium tuberculosis DHQ2 but involved in generation of the catalytic Tyr22 tyrosinate in Helicobacter pylori DHQ2, destabilizes both the transition state and the enolate intermediate; Helicobacter pylori, Mycobacterium tuberculosis [Lence 2018]
- mutant enzymes E86A and E86Q, sitting drop vapor diffusion method, using 0.2 M sodium chloride and 20% (w/v) PEG 3350 (unliganded structure), 0.19 M sodium chloride and 17.9% (w/v) PEG 3350 (cocrystallized E86A-3-dehydroshikimate complex), 0.1 M MIB buffer (pH 9.0) and 25% (w/v) PEG 1500 (soaked E86A-3-dehydroshikimate complex); Salmonella enterica [Light 2013]
- purified recombinant DHQD by sitting drop vaour diffusion method, generation of three different crystal forms, the protein solution contains 500 mM NaCl and 10 mM Tris-HCl, pH 8.3, mixing of protein and reservoir solution in a 1:1 ratio at room temperature, the reservoir solutions contain: 200 mM MgCl2 and 20% PEG 3350, or 170 mM NH4OAc, pH 4.6, 25.5% PEG 4000, and 15% glycerol, or 200 mM MgCl2, 100 mM Tris, pH 8.5, and 20% PEG 3350 for the wild-type enzyme in open or in closed conformation of for the mutant Q236A, X-ray diffraction structure determination and analysis at 1.03-1.93 A resolution. The Q236A enzyme crystallized in another crystal form that diffracts to a significantly higher resolution than any of the wild-type crystals; Salmonella enterica [Light 2011a]
- sitting drop vapor diffusion method, crystal structures of type II dehydroquinase with the inhibitors 2,3-anhydroquinate, citrate or N-tetrazol-5-yl-9-oxo-9H-xanthene-2-sulfonamide; Helicobacter pylori [Robinson 2006]
- sitting drop vapor diffusion method, using 26% (w/v) polyethyleneglycol 4000 and 0.1 M 2-(N-morpholino)ethanesulfonic acid sodium hydroxide, pH 5.0; Helicobacter pylori [Prazeres 2010]
- sitting-drop vapor-diffusion method; Staphylococcus aureus [Nichols 2004]
- study on the crystallographic structures of DHQD in complex with competitive inhibitors, and application of supervised machine learning techniques elaborate a robust DHQD-targeted model to predict binding affinity. The prevalence of intermolecular electrostatic interactions between DHQD and competitive inhibitors is of great importance for the binding affinity against the enzyme; Mycobacterium tuberculosis [de Avila 2018]
- the crystal structure of dehydroquinate synthase complexed with NAD is determined at 2.4 A resolution; Helicobacter pylori [Liu 2008]
- the enzyme is co-crystallized with the ligand TLA(C4H6O6) or L(+)-tartaric acid, sitting drop vapor diffusion method, using 30% (w/v) polyethylene glycol 4000, 0.2 M ammonium acetate and 0.1 M citrate, pH 5.6; Aquifex aeolicus [Devi 2013]
- the structure of the 3-dehydroquinate dehydratase dimer is determined at 2.33 A resolution; Archaeoglobus fulgidus [Smith 2008]
- to 1.74 A resolution, space group F23, with unit-cell parameters a = b = c = 125.39 A; Pseudomonas aeruginosa [Reiling 2014]
- to 2.0 A resolution, monoclinic space group P21 with cell dimensions a = 82.3, b = 95.3, c = 132.3 A and beta = 95.7°. The protein molecules form a dodecamer with four trimers arranged in a tetrahedral manner. The classical lid adopts an open conformation although a sulfate ion is observed in the substrate binding site; Acinetobacter baumannii [Iqbal 2017]
- to 2.2 A resolution; Enterococcus faecalis [Cheung 2014]
- truncated form of type II DHQase; Helicobacter pylori [Lee 2003]
- vapor diffusion hanging-drop technique, crystal structure of DHQ-SDH with shikimate bound at the SDH site and tartrate at the DHQ site; Arabidopsis thaliana [Singh 2006]
- wild-type enzyme post-dehydration covalent intermediate, from 100 mM Tris, pH 8.5, 30% w/v PEG 500, X-ray diffraction structure determination and analysis at 2.20 A resolution; Clostridioides difficile [Light 2011b]
- wild-type enzyme pre-dehydration covalent intermediate, and mutant K170M in complex with 3-dehydroquinate, crystallization of the wild-type enzyme from 170 mM NH4OAc, pH 4.6, 25.5% w/v PEG 4000, 15% v/v glycerol, the mutant is crystallized from 50 mM K2PO4, pH 6.0, 20% w/v PEG 8000, X-ray diffraction structure determination and analysis at 1.6-1.95 A resolution; Salmonella enterica [Light 2011b]

Cloning:
- 3-dehydroquinase domain; Aspergillus nidulans [Hawkins 1993]
- aroC gene expressed in both Bacillus subtilis and Escherichia coli Bacillus subtilis; Bacillus subtilis [Warburg 1984]
- catabolic isoenzyme; Aspergillus nidulans [da Silva 1986]
- catabolic isoenzyme expressed in Escherichia coli; Neurospora crassa [Hawkins 1982]
- DNA and amino acid sequence determination and analysis; Nicotiana tabacum [Ding 2007]
- expressed in Escherichia coli; Actinobacillus pleuropneumoniae, Streptomyces coelicolor, Mycobacterium tuberculosis [Maes 2004, Evans 2002]
- expressed in Escherichia coli BL21(DE3) cells; Gluconobacter oxydans, Mycobacterium tuberculosis, Helicobacter pylori, Salmonella enterica, Clostridioides difficile [Nishikura-Imamura 2014, Coderch 2014, Light 2014, Ratia 2014]
- expressed in Escherichia coli BL21-CodonPlus (DE3)-RIL cells; Aquifex aeolicus [Devi 2013]
- expression in Escherichia coli; Helicobacter pylori, Acinetobacter baumannii, Enterococcus faecalis [Bottomley 1996, Iqbal 2017, Cheung 2014]
- expression in Escherichia coli and Corynebacterium glutamicum, with codon optimization; Xylella fastidiosa, Arthrobacter crystallopoietes, Micromonospora lupini, Streptomyces acidiscabies, Thermomonospora curvata, Lancefieldella rimae, Bacillus subtilis, Geobacillus sp. Y4.1MC1, Alicyclobacillus acidocaldarius, Butyrivibrio crossotus, Escherichia coli, Halanaerobium hydrogeniformans, Acetivibrio clariflavus, Natranaerobius thermophilus, Ruminococcus champanellensis, Thermodesulfobium narugense, Pseudomonas putida, Klebsiella pneumoniae, Corynebacterium glutamicum, Alcanivorax borkumensis, Citrobacter koseri, Klebsiella aerogenes, Gluconobacter oxydans, Mycobacterium tuberculosis, Psychrobacter sp. PRwf-1, Psychromonas ingrahamii [Liu 2015]
- expression in Escherichia coli as recombinant N-terminal GST-tagged protein; Eucalyptus camaldulensis [Tahara 2020]
- expression of the arom gene cluster encoding the biosynthetic isoenzyme in Escherichia coli; Aspergillus nidulans [Kinghorn 1982]
- gene aroD, expression in Escherichia coli strain BL21(DE3) as His6-tagged protein. The enzyme is cloned with a thrombin cleavage site or the pET28b vector with a modified tobacco etch virus cleavage site after the N-terminal His6 tag; Mycobacterium tuberculosis [Dias 2011]
- into the pQE30 vector for expression in Escherichia coli JM109 cells; Helicobacter pylori [Liu 2008]
- into the vector pET21a for expression in Escherichia coli BL21DE3 cells; Helicobacter pylori [Sanchez-Sixto 2008]
- into the vector pET3a for expression in Escherichia coli BL21DE3 Codon Plus cells; Archaeoglobus fulgidus [Smith 2008]
- NtDHD/SHD-1 is expressed in Escherichia coli; Nicotiana tabacum [Ding 2007]
- NtDHD/SHD-2; Nicotiana tabacum [Ding 2007]
- overexpression in Escherichia coli; Salmonella enterica subsp. enterica serovar Typhi, Mycobacterium tuberculosis [Moore 1993, Moore 1992]
- overexpression of His-tagged DHQD from MCSG7 expression vector in Escherichia coli strain BL21(DE3); Salmonella enterica [Light 2011a]
- the biosynthetic isoenzyme produced by the aro cluster, expression in Escherichia coli; Neurospora crassa [Catchside 1985]
- the full-length gene At3g06350 encoding DHQ-SDH and expression construct DELTA88DHQ-SDH, representing residues 89-603, are PCR amplified from Arabidopsis thaliana cDNA and clons into a modified pET28 vector at the NdeI and BamHI site, expression in Escherichia coli; Arabidopsis thaliana [Singh 2006]
- type II dehydroquinase, expressed in Escherichia coli; Helicobacter pylori [Kwak 2001]

Purification:
- bifunctional enzyme with activities of ec 1.1.1.25 and ec 4.2.1.10; Physcomitrium patens [Polley 1978]
- catabolic isoenzyme; Neurospora crassa [Hawkins 1982]
- His-Trap HP Ni Sepharose column chromatography, and S-200 gel filtration; Clostridioides difficile [Ratia 2014]
- HiTrap-Q anion-exchange media is used; Archaeoglobus fulgidus [Smith 2008]
- homogeneity; Salmonella enterica subsp. enterica serovar Typhi [Lee 2002]
- multienzyme complex with the activities of ec 1.1.1.25, ec 4.2.1.10, 5-dehydroquinate synthetase, 3-enolpyruvylshikimic acid 5-phosphate synthetase and shikimic acid kinase; Neurospora crassa [Jacobson 1972]
- Ni-NTA column chromatography; Salmonella enterica [Light 2014]
- periplasmic and cytosolic 3-dehydroquinate dehydratases are purified using a DEAE-cellulose, a DEAE-Sephadex A-50, a Hydroxyapatite and a Sephadex G-200 column; Gluconobacter oxydans [Adachi 2008]
- purified by immobilized nickel-ion chromatography; Helicobacter pylori [Liu 2008]
- Q Sepharose column chromatography, hydroxyapatite column chromatography, and Mono Q column chromatography; Mycobacterium tuberculosis, Helicobacter pylori [Coderch 2014]
- recombinant His-tagged DHQD from Escherichia coli strain BL21(DE3) by nickel affinity chromatography; Salmonella enterica [Light 2011a]
- recombinant His6-tagged enzyme from Escherichia coli strain BL21(DE3) by nickel affinity chromatography, cleavage of the His-tag, and gel filtration; Mycobacterium tuberculosis [Dias 2011]
- SuperQ Toyopearl 650 column chromatography, Resource Q column chromatography, hydroxylapatite column chromatography, and Superdex 200 gel filtration; Aquifex aeolicus [Devi 2013]
- using a Q Sepharose, a phenyl Sepharose, a hydroxyapatite and a Sephacryl S300 column; Helicobacter pylori [Sanchez-Sixto 2008]

References:
[Mitsuhashi 1954] Mitsuhashi, S.; Davis, B.D. Aromatic biosynthesis. XII. Conversion of 5-dehydroquinic acid to 5-dehydroshikimic acid by 5-dehydroquinase (1954), Biochim. Biophys. Acta, 15, 54-61.
[Jacobson 1972] Jacobson, J.W.; Hart, B.A.; Doy, C.H.; Giles, N.H. Purification and stability of the multienzyme complex encoded in the arom gene cluster of Neurospora crassa (1972), Biochim. Biophys. Acta, 289, 1-12.
[Hautala 1975] Hautala, J.A.; Jacobson, J.W.; Case, M.E.; Giles, N.H. Purification and characterization of catabolic dehydroquinase, an enzyme in the inducible quinic acid catabolic pathway of Neurospora crassa (1975), J. Biol. Chem., 250, 6008-6014.
[Polley 1978] Polley, L.D. Purification and characterization of 3-dehydroquinate hydrolase and shikmate oxidoreductase. Evidence for a bifunctional enzyme (1978), Biochim. Biophys. Acta, 526, 259-266.
[Kinghorn 1982] Kinghorn, J.R.; Hawkins, A.R. Cloning and expression in Escherichia coli K-12 of the biosynthetic dehydroquinase function of the arom cluster gene from the eucaryote, Aspergillus nidulans (1982), Mol. Gen. Genet., 186, 145-152.
[Catchside 1985] Catchside, D.E.A.; Storer, P.J.; Klein, B. Cloning of the ARO cluster gene of Neurospora crassa and its expression in Escherichia coli (1985), Mol. Gen. Genet., 199, 446-451.
[Warburg 1984] Warburg, R.J.; Mahler, I.; Tipper, D.J.; Halvorson, H.O. Cloning the Bacillus 168 aroC gene encoding dehydroquinase (1984), Gene, 32, 57-66.
[Hawkins 1982] Hawkins, A.R.; Reinert, W.R.; Giles, N.H. Characterization of Neurospora crassa catabolic dehydroquinase purified from N. crassa and Escherichia coli (1982), Biochem. J., 203, 769-773.
[Chaudhuri 1986] Chaudhuri, S.; Lambert, J.M.; McColl, L.A.; Coggins, J.R. Purification and characterization of 3-dehydroquinase from Escherichia coli (1986), Biochem. J., 239, 699-704.
[Chaudhuri 1987] Chaudhuri, S.; Duncan, K.; Coggins, J.R. 3-Dehydroquinate dehydratase from Escherichia coli (1987), Methods Enzymol., 142, 320-324.
[da Silva 1986] da Silva, A.J.F.; Whittington, H.; Clements, J.; Roberts, C.; Hawkins, A.R Sequence analysis and transformation by the catabolic 3-dehydroquinase (QUTE) gene from Aspergillus nidulans (1986), Biochem. J., 240, 481-488.
[Bottomley 1996] Bottomley, J.R.; Clayton, C.L.; Chalk, P.A.; Kleanthous, C. Cloning, sequencing, expression, purification and preliminary characterization of a type II dehydroquinase from Helicobacter pylori (1996), Biochem. J., 319, 559-565.
[Moore 1993] Moore, J.D.; Hawkins, A.R.; Charles, I.G.; Deka, R.; Coggins, J.R.; Cooper, A.; Kelly, S.M.; Price, N.C. Characterization of the type I dehydroquinase from Salmonella typhi (1993), Biochem. J., 295, 277-285.
[White 1990] White, P.J.; Young, J.; Hunter, I.S.; Nimmo, H.G.; Coggins, J.R. The purification and characterization of 3-dehydroquinase from Streptomyces coelicolor (1990), Biochem. J., 265, 735-738.
[Moore 1992] Moore, J.D.; Lamb, H.K.; Garbe, T.; Servos, S.; Dougan, G.; Charles, I.G.; Hawkins, A.R. Inducible overproduction of the Aspergillus nidulans pentafunctional AROM protein and the type-I and -II 3-dehydroquinase from Salmonella typhi and Mycobacterium tuberculosis (1992), Biochem. J., 287, 173-181.
[Kleanthous 1992] Kleanthous, C.; Deka, R.; Davis, K.; Kelly, S.M.; Cooper, A.; Harding, S.E.; Price, N.C.; Hawkins, A.R.; Coggins, J.R. A comparison of the enzymological and biophysical properties of two distinct classes of dehydroquinase enzymes (1992), Biochem. J., 282, 687-695.
[Euverink 1992] Euverink, G.J.W.; Hessels, G.I.; Vrijbloed, J.W.; Coggins, J.R.; Dijkhuizen, L. Purification and characterization of a dual function 3-dehydroquinate dehydratase from Amycolatopsis methanolica (1992), J. Gen. Microbiol., 138, 2449-2457.
[Hawkins 1993] Hawkins, A.R.; Moore, J.D.; Adeokun, A.M. Characterization of the 3-dehydroquinase domain of the pentafunctional AROM protein, and the quinate dehydrogenase from Aspergillus nidulans, and the overproduction of the type II 3-dehydroquinase from Neurospora crassa (1993), Biochem. J., 296, 451-457.
[Kwak 2001] Kwak, J.E.; Lee, J.Y.; Han, B.W.; Moon, J.J.; Sohn, S.H.; Suh, S.W. Crystallization and preliminary X-ray crystallographic analysis of type II dehydroquinase from Helicobacter pylori (2001), Acta Crystallogr. Sect. D, 57, 279-280.
[Lee 2002] Lee, W.H.; Perles, L.A.; Nagem, R.A.; Shrive, A.K.; Hawkins, A.; Sawyer, L.; Polikarpov, I. Comparison of different crystal forms of 3-dehydroquinase from Salmonella typhi and its implication for the enzyme activity (2002), Acta Crystallogr. Sect. D, 58, 798-804.
[Maes 2004] Maes, D.; Gonzalez-Ramirez, L.A.; Lopez-Jaramillo, J.; Yu, B.; De Bondt, H.; Zegers, I.; Afonina, E.; Garcia-Ruiz, J.M.; Gulnik, S. Structural study of the type II 3-dehydroquinate dehydratase from Actinobacillus pleuropneumoniae (2004), Acta Crystallogr. Sect. D, 60, 463-471.
[Evans 2002] Evans, L.D.B.; Roszak, A.W.; Noble, L.J.; Robinson, D.A.; Chalk, P.A.; Matthews, J.L.; Coggins, J.R.; Price, N.C.; Lapthorn, A.J. Specificity of substrate recognition by type II dehydroquinases as revealed by binding of polyanions (2002), FEBS Lett., 530, 24-30.
[Lee 2003] Lee, B.I.; Kwak, J.E.; Suh, S.W. Crystal structure of the type II 3-dehydroquinase from Helicobacter pylori (2003), Proteins Struct. Funct. Genet., 51, 616-617.
[Robinson 2006] Robinson, D.A.; Stewart, K.A.; Price, N.C.; Chalk, P.A.; Coggins, J.R.; Lapthorn, A.J. Crystal structures of Helicobacter pylori type II dehydroquinase inhibitor complexes: New Directions for Inhibitor Design (2006), J. Med. Chem., 49, 1282-1290.
[Nichols 2004] Nichols, C.E.; Lockyer, M.; Hawkins, A.R.; Stammers, D.K. Crystal structures of Staphylococcus aureus type I dehydroquinase from enzyme turnover experiments (2004), Proteins, 56, 625-628.
[Stewart 2008] Stewart, K.A.; Robinson, D.A.; Lapthorn, A.J. Type II dehydroquinase: molecular replacement with many copies (2008), Acta Crystallogr. Sect. D, 64, 108-118.
[Singh 2006] Singh, S.A.; Christendat, D. Structure of Arabidopsis dehydroquinate dehydratase-shikimate dehydrogenase and implications for metabolic channeling in the shikimate pathway (2006), Biochemistry, 45, 7787-7796.
[Ding 2007] Ding, L.; Hofius, D.; Hajirezaei, M.R.; Fernie, A.R.; Boernke, F.; Sonnewald, U. Functional analysis of the essential bifunctional tobacco enzyme 3-dehydroquinate dehydratase/shikimate dehydrogenase in transgenic tobacco plants (2007), J. Exp. Bot., 58, 2053-2067.
[Smith 2008] Smith, N.N.; Gallagher, D.T. Structure and lability of archaeal dehydroquinase (2008), Acta Crystallogr. Sect. F, 64, 886-892.
[Liu 2008] Liu, J.S.; Cheng, W.C.; Wang, H.J.; Chen, Y.C.; Wang, W.C. Structure-based inhibitor discovery of Helicobacter pylori dehydroquinate synthase (2008), Biochem. Biophys. Res. Commun., 373, 1-7.
[Adachi 2008] Adachi, O.; Ano, Y.; Toyama, H.; Matsushita, K. A novel 3-dehydroquinate dehydratase catalyzing extracellular formation of 3-dehydroshikimate by oxidative fermentation of Gluconobacter oxydans IFO 3244 (2008), Biosci. Biotechnol. Biochem., 72, 1475-1482.
[Sanchez-Sixto 2008] Sanchez-Sixto, C.; Prazeres, V.F.; Castedo, L.; Suh, S.W.; Lamb, H.; Hawkins, A.R.; Canada, F.J.; Jimenez-Barbero, J.; Gonzalez-Bello, C. Competitive inhibitors of Helicobacter pylori type II dehydroquinase: synthesis, biological evaluation, and NMR studies (2008), ChemMedChem, 3, 756-770.
[Prazeres 2010] Prazeres, V.F.; Tizon, L.; Otero, J.M.; Guardado-Calvo, P.; Llamas-Saiz, A.L.; van Raaij, M.J.; Castedo, L.; Lamb, H.; Hawkins, A.R.; Gonzalez-Bello, C. Synthesis and biological evaluation of new nanomolar competitive inhibitors of Helicobacter pylori type II dehydroquinase. Structural details of the role of the aromatic moieties with essential residues (2010), J. Med. Chem., 53, 191-200.
[Dias 2011] Dias, M.V.; Snee, W.C.; Bromfield, K.M.; Payne, R.J.; Palaninathan, S.K.; Ciulli, A.; Howard, N.I.; Abell, C.; Sacchettini, J.C.; Blundell, T.L. Structural investigation of inhibitor designs targeting 3-dehydroquinate dehydratase from the shikimate pathway of Mycobacterium tuberculosis (2011), Biochem. J., 436, 729-739.
[Light 2011a] Light, S.H.; Minasov, G.; Shuvalova, L.; Peterson, S.N.; Caffrey, M.; Anderson, W.F.; Lavie, A. A conserved surface loop in type I dehydroquinate dehydratases positions an active site arginine and functions in substrate binding (2011), Biochemistry, 50, 2357-2363.
[Peon 2010] Peon, A.; Otero, J.M.; Tizon, L.; Prazeres, V.F.; Llamas-Saiz, A.L.; Fox, G.C.; van Raaij, M.J.; Lamb, H.; Hawkins, A.R.; Gago, F.; Castedo, L.; Gonzalez-Bello, C. Understanding the key factors that control the inhibition of type II dehydroquinase by (2R)-2-benzyl-3-dehydroquinic acids (2010), ChemMedChem, 5, 1726-1733.
[Tran 2011] Tran, A.; Cergol, K.; West, N.; Randall, E.; Britton, W.; Bokhari, S.; Ibrahim, M.; Lapthorn, A.; Payne, R. Synthesis and evaluation of potent ene-yne inhibitors of type II dehydroquinases as tuberculosis drug leads (2011), ChemMedChem, 6, 262-265.
[Paz 2011] Paz, S.; Tizon, L.; Otero, J.; Llamas-Saiz, A.; Fox, G.; Van Raaij, M.; Lamb, H.; Hawkins, A.; Lapthorn, A.; Castedo, L.; Gonzalez-Bello, C. Tetrahydrobenzothiophene derivatives: conformationally restricted inhibitors of type II dehydroquinase (2011), ChemMedChem, 6, 266-272.
[Light 2011b] Light, S.H.; Minasov, G.; Shuvalova, L.; Duban, M.E.; Caffrey, M.; Anderson, W.F.; Lavie, A. Insights into the mechanism of type I dehydroquinate dehydratases from structures of reaction intermediates (2011), J. Biol. Chem., 286, 3531-3539.
[Tran 2010] Tran, A.; Cergol, K.; Britton, W.; Imran Bokhari, S.; Ibrahim, M.; Lapthorn, A.; Payne, R. Rapid assembly of potent type II dehydroquinase inhibitors via 'click' chemistry (2010), MedChemComm, 1, 271-275.
[Nishikura-Imamura 2014] Nishikura-Imamura, S.; Matsutani, M.; Insomphun, C.; Vangnai, A.S.; Toyama, H.; Yakushi, T.; Abe, T.; Adachi, O.; Matsushita, K. Overexpression of a type II 3-dehydroquinate dehydratase enhances the biotransformation of quinate to 3-dehydroshikimate in Gluconobacter oxydans (2014), Appl. Microbiol. Biotechnol., 98, 2955-2963.
[Devi 2013] Devi, A.S.; Ebihara, A.; Kuramitsu, S.; Yokoyama, S.; Kumarevel, T.; Ponnuraj, K. Crystal structure of type I 3-dehydroquinate dehydratase of Aquifex aeolicus suggests closing of active site flap is not essential for enzyme action (2013), Biochem. Biophys. Res. Commun., 432, 350-354.
[Coderch 2014] Coderch, C.; Lence, E.; Peon, A.; Lamb, H.; Hawkins, A.R.; Gago, F.; Gonzalez-Bello, C. Mechanistic insight into the reaction catalysed by bacterial type II dehydroquinases (2014), Biochem. J., 458, 547-557.
[Light 2014] Light, S.H.; Antanasijevic, A.; Krishna, S.N.; Caffrey, M.; Anderson, W.F.; Lavie, A. Crystal structures of type I dehydroquinate dehydratase in complex with quinate and shikimate suggest a novel mechanism of Schiff base formation (2014), Biochemistry, 53, 872-880.
[Blanco 2014] Blanco, B.; Sedes, A.; Peon, A.; Otero, J.M.; van Raaij, M.J.; Thompson, P.; Hawkins, A.R.; Gonzalez-Bello, C. Exploring the water-binding pocket of the type II dehydroquinase enzyme in the structure-based design of inhibitors (2014), J. Med. Chem., 57, 3494-3510.
[Ratia 2014] Ratia, K.; Light, S.H.; Antanasijevic, A.; Anderson, W.F.; Caffrey, M.; Lavie, A. Discovery of selective inhibitors of the Clostridium difficile dehydroquinate dehydratase (2014), PLoS ONE, 9, e89356.
[Light 2013] Light, S.H.; Anderson, W.F.; Lavie, A. Reassessing the type I dehydroquinate dehydratase catalytic triad: kinetic and structural studies of Glu86 mutants (2013), Protein Sci., 22, 418-424.
[Reiling 2014] Reiling, S.; Kelleher, A.; Matsumoto, M.; Robinson, G.; Asojo, O. Structure of type II dehydroquinase from Pseudomonas aeruginosa (2014), Acta Crystallogr. Sect. F, 70, 1485-1491 .
[Liu 2015] Liu, C.; Liu, Y.; Sun, Q.; Jiang, C.; Liu, S. Unraveling the kinetic diversity of microbial 3-dehydroquinate dehydratases of shikimate pathway (2015), AMB Express, 5, 007 .
[Maneiro 2014] Maneiro, M.; Peon, A.; Lence, E.; Otero, J.M.; Van Raaij, M.J.; Thompson, P.; Hawkins, A.R.; Gonzalez-Bello, C. Insights into substrate binding and catalysis in bacterial type I dehydroquinase (2014), Biochem. J., 462, 415-424 .
[de Avila 2018] de Avila, M.B.; de Azevedo, W.F. Development of machine learning models to predict inhibition of 3-dehydroquinate dehydratase (2018), Chem. Biol. Drug Des., 92, 1468-1474 .
[Howard 2015] Howard, N.I.; Dias, M.V.; Peyrot, F.; Chen, L.; Schmidt, M.F.; Blundell, T.L.; Abell, C. Design and structural analysis of aromatic inhibitors of type II dehydroquinase from Mycobacterium tuberculosis (2015), ChemMedChem, 10, 116-133 .
[Iqbal 2017] Iqbal, N.; Kumar, M.; Sharma, P.; Yadav, S.P.; Kaur, P.; Sharma, S.; Singh, T.P. Binding studies and structure determination of the recombinantly produced type-II 3-dehydroquinate dehydratase from Acinetobacter baumannii (2017), Int. J. Biol. Macromol., 94, 459-465 .
[Tizon 2015] Tizon, L.; Maneiro, M.; Peon, A.; Otero, J.M.; Lence, E.; Poza, S.; van Raaij, M.J.; Thompson, P.; Hawkins, A.R.; Gonzalez-Bello, C. Irreversible covalent modification of type I dehydroquinase with a stable Schiff base (2015), Org. Biomol. Chem., 13, 706-716 .
[Lence 2018] Lence, E.; van der Kamp, M.W.; Gonzalez-Bello, C.; Mulholland, A.J. QM/MM simulations identify the determinants of catalytic activity differences between type II dehydroquinase enzymes (2018), Org. Biomol. Chem., 16, 4443-4455 .
[Cheung 2014] Cheung, V.W.; Xue, B.; Hernandez-Valladares, M.; Go, M.K.; Tung, A.; Aguda, A.H.; Robinson, R.C.; Yew, W.S. Identification of polyketide inhibitors targeting 3-dehydroquinate dehydratase in the shikimate pathway of Enterococcus faecalis (2014), PLoS ONE, 9, e103598 .
[Tahara 2020] Tahara, K.; Nishiguchi, M.; Funke, E.; Miyazawa, S.I.; Miyama, T.; Milkowski, C. Dehydroquinate dehydratase/shikimate dehydrogenases involved in gallate biosynthesis of the aluminum-tolerant tree species Eucalyptus camaldulensis (2020), Planta, 253, 3 .